SLC64 Golgi Ca2+/H+ exchangers
Class: transporter

Members:
1. transmembrane protein 165: TMEM165 (transmembrane protein 165)